CD48-CD244 ligand receptor binding in NK cell activation (Human)
Organism: Homo sapiens
Type: Gene Ontology causal activity model

Steps, upstream to downstream:
1. receptor ligand activity, enabled by CD48 [PMID 27249817]
   input: CD244 [PMID 27249817]
   occurs in: membrane raft (part of natural killer cell) [PMID 12007789]
   part of: natural killer cell activation [PMID 27249817]
   directly positively regulates (+) step 4 (CD244 signaling receptor activity)

2. protein tyrosine kinase activity, enabled by FYN [PMID 15713798]
   input: CD244 [PMID 15169881, PMID 15713798]; VAV1 [PMID 11005864]
   occurs in: membrane raft (part of natural killer cell) [PMID 12218089]
   part of: natural killer cell activation [PMID 15713798]
   directly positively regulates (+) step 4 (CD244 signaling receptor activity) [PMID 15713798]; step 3 (VAV1 guanyl-nucleotide exchange factor activity) [PMID 15713798]

3. guanyl-nucleotide exchange factor activity, enabled by VAV1 [PMID 8990121]
   occurs in: cytoplasm (part of natural killer cell) [GO_REF:0000033]
   part of: natural killer cell activation [PMID 15169881]

4. signaling receptor activity, enabled by CD244 [PMID 27249817]
   input: SH2D1A [PMID 15713798]
   occurs in: membrane raft (part of natural killer cell) [PMID  12515815]
   part of: natural killer cell activation [PMID 27249817]
   directly positively regulates (+) step 5 (SH2D1A protein-macromolecule adaptor activity) [PMID 27249817]

5. protein-macromolecule adaptor activity, enabled by SH2D1A [PMID 15713798]
   input: CD244 [PMID 15713798]; FYN [PMID 15713798]
   occurs in: cytoplasm (part of natural killer cell) [PMID 9774102]
   part of: natural killer cell activation [PMID 15713798]
   directly positively regulates (+) step 2 (FYN protein tyrosine kinase activity) [PMID 15713798]

Gene products: CD244, CD48, FYN, SH2D1A, VAV1